RGN
Organism: Homo sapiens
Identifier: Q15493
Protein name: Regucalcin

Regulation collected from pathway and interaction resources:
1. SP1 (Transcription factor Sp1) represses transcription of RGN [ExTRI, TRRUST, DoRothEA confidence D; PMID 21526343]

Intercellular roles and location: intracellular